# Zwittermicin A
KEGG compound C15726

[Properties]
Formula: C13H28N6O8
Exact mass: 396.1969
Mol weight: 396.40
Sequence: 0 Ser  1 Mak  2 Nmk  3 Hmn  4 Dpr
Type: PKNRP
Organism: Bacillus cereus
Gene: [UP:Q7BQ70]

[Cross-references]
CAS: 155547-95-8
PubChem: 47205052
ChEBI: 80056
NIKKAJI: J2.695.848B
